GDP-mannose metabolism

Organism: Mus musculus
Source: MouseCyc (gene list; steps from MetaCyc)

Identifier: MANGDPMET-PWY
Pathway class: Cell Structure Biosynthesis
Expected taxonomic range: Proteobacteria
Evidence in the reference record: computational

Steps:
1. H+ + α-D-mannose 1-phosphate + GDP => GDP-α-D-mannose + phosphate (EC 2.7.7.22; MANNPGUANYLTRANGDP-RXN)
   follows step 5
2. GDP-α-D-mannose + H2O => D-mannose + H+ + GDP (EC 3.2.1.42; GDPMANMANHYDRO-RXN)
3. D-mannopyranose + ATP => D-mannopyranose 6-phosphate + ADP + H+ (EC 2.7.1.7; MANNKIN-RXN)
4. β-D-fructofuranose 6-phosphate <=> D-mannopyranose 6-phosphate (EC 5.3.1.8; MANNPISOM-RXN)
5. D-mannopyranose 6-phosphate => α-D-mannose 1-phosphate (EC 5.4.2.8; PHOSMANMUT-RXN)
   follows step 3

Genes (9): Hk2, Hk1, Hk3, Hkdc1, Gmppb, Gmppa, Pmm1, Pmm2, Mpi
